norspermidine biosynthesis (MetaCyc pathway)

6 reactions in ModelSEED biochemistry, ordered through shared intermediates.

1. ATP + L-Aspartate <=> ADP + 4-Phospho-L-aspartate
  ATP:L-aspartate 4-phosphotransferase, rxn00337; EC 2.7.2.4; dG'0 4.6 +/- 0.0 kcal/mol (openTECR)
2. NADP + Phosphate + L-Aspartate4-semialdehyde <=> NADPH + H+ + 4-Phospho-L-aspartate
  L-Aspartate-4-semialdehyde:NADP+ oxidoreductase (phosphorylating), rxn01643; EC 1.2.1.11; dG'0 -2.1 +/- 1.0 kcal/mol (openTECR)
3. L-Glutamate + L-Aspartate4-semialdehyde <=> 2-Oxoglutarate + L-2,4-Diaminobutyrate
  L-2,4-diaminobutyrate:2-oxoglutarate 4-aminotransferase, rxn04786; EC 2.6.1.-, 2.6.1.76
4. H+ + L-2,4-Diaminobutyrate => CO2 + 1,3-Propanediamine
  L-2,4-diaminobutanoate carboxy-lyase, rxn07465; EC 4.1.1.86
5. NADPH + H+ + L-Aspartate4-semialdehyde + 1,3-Propanediamine => H2O + NADP + Carboxynorspermidine
  carboxynorspermidine:NADP+ oxidoreductase, rxn15948; EC 1.5.1.-, 1.5.1.43
6. Carboxynorspermidine => CO2 + Bis(3-aminopropyl)amine
  carboxynorspermidine carboxy-lyase (norspermidine-forming), rxn15950; EC 4.1.1.-, 4.1.1.96

Classes: Amine and Polyamine Biosynthesis

Contained in: superpathway of polyamine biosynthesis III